# 1,4-beta-D-Glucan(n+1) + H2O <=> 1,4-beta-D-Glucan(n) + beta-D-Glucose
KEGG reaction R06077

## Equation
1,4-beta-D-Glucan(n+1) + H2O <=> 1,4-beta-D-Glucan(n) + beta-D-Glucose

## Compounds
  H2O (C00001, H2O)
  beta-D-Glucose (C00221, C6H12O6)

## Enzymes
  beta-glucosidase (EC 3.2.1.21)

## Comment
  Same as: R02887
